EC 1.14.20.6: flavonol synthase (BRENDA) (part 2 of 3)

Protein in Nicotiana tabacum: NtFLS (A9ZMJ0), FLS1 (Q1PHN5) (NtFLS (A9ZMJ0): FLS; cv. Xanthi; FLS1 (Q1PHN5): FLS1; cv. Xanthi) [Mahajan 2012, Mahajan 2011]; FLS1 (Q1PHN5) [Luo 2015]
Natural substrates and products in Nicotiana tabacum: (2R/3R)-dihydroquercetin + 2-oxoglutarate + O2 -> quercetin + succinate + CO2 + H2O [Mahajan 2011]; a dihydroflavonol + 2-oxoglutarate + O2 -> a flavonol + succinate + CO2 + H2O [Mahajan 2011]
Metals and ions in Nicotiana tabacum: Fe2+ (required) [Mahajan 2011]
Function in Nicotiana tabacum: malfunction (gene FLS silencing reduces the flavonol content by 17-53%, while it increases catechin and epicatechin content 51-93% and 18-27%, respectively. The silenced lines show a significant increase in expression of genes for dihydroflavonol reductase and anthocyanidin synthase, a downstream gene towards epicatechin production, with no significant change in expression of other genes of the flavonoid pathway, phenotypes, overview) [Mahajan 2012]; malfunction (gene FLS1 silencing reduces the flavonol content by 17-53%, while it increases catechin and epicatechin content 51-93% and 18-27%, respectively. The silenced lines show a significant increase in expression of genes for dihydroflavonol reductase and anthocyanidin synthase, a downstream gene towards epicatechin production, with no significant change in expression of other genes of the flavonoid pathway, phenotypes, overview) [Mahajan 2012]; malfunction (post-transcriptional silencing of flavonol synthase mRNA in tobacco leads to fruits with arrested seed set, FLS silenced lines show 20-80% reduction in FLS encoding gene expression and 25-93% reduction in quercetin content, as well as a reduction in anthocyanidins content. Content of flavan-3-ols, i.e. catechin, epi-catechin and epigallocatechin, is increased in the transgenic lines, phenotypes, overview) [Mahajan 2011]; malfunction (post-transcriptional silencing of flavonol synthase mRNA in tobacco leads to fruits with arrested seed set, FLS1 silenced lines show 20-80% reduction in FLS1 encoding gene expression and 25-93% reduction in quercetin content, as well as a reduction in anthocyanidins content. Content of flavan-3-ols, i.e. catechin, epi-catechin and epigallocatechin, is increased in the transgenic lines, phenotypes, overview) [Mahajan 2011]; metabolism (the FLS enzyme competes with dihydroflavonol 4-reductase for the common substrate dihydroflavonols) [Mahajan 2011]; metabolism (the enzyme is involved in flavonoid pathway. Flavonol synthase and dihydroflavonol-4-reductase compete for common substrates in order to direct the biosynthesis of flavonols and anthocyanins, respectively, thereby determining white vs. red coloration of flowers) [Luo 2015]; physiological function (the enzyme is involved in flavonoid pathway. Flavonol synthase and dihydroflavonol-4-reductase compete for common substrates in order to direct the biosynthesis of flavonols and anthocyanins, respectively, thereby determining white vs. red coloration of flowers) [Luo 2015]
Expression in Nicotiana tabacum: down-regulated (ectopic expression of a heterologous flavonol synthase gene led to the significant down-regulation of endogenous Nicotiana tabacum dihydroflavonol-4-reductase expression in genetically transformed tobacco lines, and promotes Nicotiana tabacum flavonol synthase expression albeit weakly. Conversely,the overexpression of introduced dihydroflavonol-4-reductase genes suppresses the expression of Nicotiana tabacum flavonol synthase and promotes the expression of Nicotiana tabacum dihydroflavonol-4-reductase) [Luo 2015]; up-regulated (ectopic expression of a heterologous flavonol synthase gene led to the significant down-regulation of endogenous Nicotiana tabacum dihydroflavonol-4-reductase expression in genetically transformed tobacco lines, and promotes Nicotiana tabacum flavonol synthase expression albeit weakly. Conversely,the overexpression of introduced dihydroflavonol-4-reductase genes suppresses the expression of Nicotiana tabacum flavonol synthase and promotes the expression of Nicotiana tabacum dihydroflavonol-4-reductase) [Luo 2015]
Source tissue in Nicotiana tabacum: seedling [Mahajan 2012]
Variants in Nicotiana tabacum: silencing of FLS gene using an ihpRNA construct from gene sequences of FLS and FLS1 and transferred to Agrobacterium tumefaciens strain LBA4404 through tri-parental mating, Agrobacterium tumefaciens-mediated transfection, phenotype, overview [Mahajan 2012]; silencing of FLS gene by RNAi, in lines G12, A2, B1 and E13, the quercetin content is increased by 351%, 49%, 157% and 258%, the silenced lines show arrest in pollen tube germination, and the pollen tubes grows only to about nine-tenths of the way down the style, and tube tips are swollen, contents of anthocyanins, epigallocatechin, and epicatechin are altered and content in indole acetic acid is reduced compared to the wild-type, overview [Mahajan 2011]; silencing of FLS1 gene by RNAi, in lines G12, A2, B1 and E13, the quercetin content is increased by 351%, 49%, 157% and 258%, the silenced lines show arrest in pollen tube germination, and the pollen tubes grows only to about nine-tenths of the way down the style, and tube tips are swollen, contents of anthocyanins, epigallocatechin, and epicatechin are altered and content in indole acetic acid is reduced compared to the wild-type, overview [Mahajan 2011]
Names used in Nicotiana tabacum: FLS [Mahajan 2012, Mahajan 2011]; FLS1 [Mahajan 2012, Mahajan 2011]; NtFLS1 [Luo 2015]

Protein in Albuca bracteata: A0A482LTA5, A0A482LVU5 [Sun 2019]
Substrates and products in Albuca bracteata: 3'-O-methyltaxifolin + 2-oxoglutarate + O2 -> isorhamnetin + succinate + CO2 + H2O [Sun 2019]; dihydrokaempferol + 2-oxoglutarate + O2 -> kaempferol + succinate + CO2 + H2O [Sun 2019]; dihydroquercetin + 2-oxoglutarate + O2 -> quercetin + succinate + CO2 + H2O [Sun 2019]; pinobanksin + 2-oxoglutarate + O2 -> galangin + succinate + CO2 + H2O [Sun 2019]
Metals and ions in Albuca bracteata: Fe2+ (required for activity) [Sun 2019]
KM in Albuca bracteata: 0.47-1 mM for dihydrokaempferol (pH 6.0, 20°C) [Sun 2019]; 0.526 mM for dihydrokaempferol (pH 6.0, 20°C) [Sun 2019]
Source tissue in Albuca bracteata: bulb [Sun 2019]; flower [Sun 2019]; leaf (high expression) [Sun 2019]
pH optimum in Albuca bracteata: 6 [Sun 2019]
pH range in Albuca bracteata: 5-9 (pH 5.0: about 15% of maximal activity, pH 9.0: about 45% of maximal activity) [Sun 2019]; 5-8 (pH 5.0: about 70% of maximal activity, pH 8.0: about 40% of maximal activity) [Sun 2019]
Temperature optimum in Albuca bracteata: 20 °C [Sun 2019]
Temperature range in Albuca bracteata: 37 °C (0°C: about 60% of maximal activity, 37°C: about 85% of maximal activity) [Sun 2019]; 5-37 °C (5°C: about 75% of maximal activity, 37°C: about 60% of maximal activity) [Sun 2019]
Cloning in Albuca bracteata: expression in Escherichia coli Transetta (DE3) [Sun 2019]
Names used in Albuca bracteata: FLS1 [Sun 2019]; FLS2 [Sun 2019]

Protein in Zea mays: studied in [Ferreyra 2010]
Natural substrates and products in Zea mays: FLS1 is capable of converting the dihydrokaempferol and dihydroquercetin dihydroflavonols to the corresponding flavonols, kaempferol and quercetin [Ferreyra 2010]
Substrates and products in Zea mays: dihydrokaempferol + 2-oxoglutarate + O2 -> kaempferol + succinate + CO2 + H2O [Ferreyra 2010]; dihydroquercetin + 2-oxoglutarate + O2 -> quercetin + succinate + CO2 + H2O [Ferreyra 2010]
KM in Zea mays: 0.0584 mM for dihydrokaempferol (recombinant FLS1, pH not specified in the publication, temperature not specified in the publication) [Ferreyra 2010]; 0.1511 mM for dihydroquercetin (recombinant FLS1, pH not specified in the publication, temperature not specified in the publication) [Ferreyra 2010]
kcat in Zea mays: 3.9 s-1 for dihydroquercetin (recombinant FLS1, pH not specified in the publication, temperature not specified in the publication) [Ferreyra 2010]; 6.6 s-1 for dihydrokaempferol (recombinant FLS1, pH not specified in the publication, temperature not specified in the publication) [Ferreyra 2010]
kcat/KM in Zea mays: 26 mM-1 s-1 for dihydroquercetin (recombinant FLS1, pH not specified in the publication, temperature not specified in the publication) [Ferreyra 2010]; 113 mM-1 s-1 for dihydrokaempferol (recombinant FLS1, pH not specified in the publication, temperature not specified in the publication) [Ferreyra 2010]
Function in Zea mays: metabolism (ZmFLS1 is a key flavonoid biosynthetic enzyme and involved in control of flavonol accumulation in maize) [Ferreyra 2010]
Expression in Zea mays: up-regulated (the enzyme is UV-B-light-inducible in maize seedlings) [Ferreyra 2010]
Variants in Zea mays: H132F (site-directed mutagenesis, the mutant shows similar kinetics with dihydrokaempferol compared to the wild-type enzyme) [Ferreyra 2010]; ZmFLS1 partially complements the flavonol deficiency of the Arabidopsis thaliana fls1 mutant, and restores anthocyanin accumulation to normal levels. ZmFLS1 is an immediate direct target of the P1 and C1/R regulatory complexes [Ferreyra 2010]
Cloning in Zea mays: gene ZmFLS1, ZmFLS1 is under the control of the anthocyanin (C1/PL1 + R/B) and 3-deoxy flavonoid (P1) transcriptional regulators in vivo, recombinant expression as His-tagged protein in Escherichia coli [Ferreyra 2010]
Purification in Zea mays: recombinant His-tagged FLS1 from Escherichia coli to about 80% purity by nickel affinity chromatography [Ferreyra 2010]
Names used in Zea mays: flavonol synthase [Ferreyra 2010]; FLS1 [Ferreyra 2010]

Protein in Populus deltoides: studied in [Kim 2010, Kallscheuer 2017]
Substrates and products in Populus deltoides: (2R/3R)-dihydrokaempferol + 2-oxoglutarate + O2 -> kaempferol + succinate + CO2 + H2O [Kim 2010]; (2R/3R)-dihydroquercetin + 2-oxoglutarate + O2 -> quercetin + succinate + CO2 + H2O [Kim 2010]; naringenin + 2-oxoglutarate + O2 -> kaempferol + succinate + CO2 + H2O (product: in a second reaction step with kaempferol 3-O-methyltransferase kaempferol is converted into 3-O-methylkaempferol) [Kim 2010]
Metals and ions in Populus deltoides: Fe2+ (dependent on, the omission of Fe2+ in the reaction mixture results in 65% loss of enzyme activity) [Kim 2010]
Activators (+) in Populus deltoides: 2-oxoglutarate (activity is completely abolished by the omission of 2-oxoglutarate from the reaction mixture) [Kim 2010]; ascorbate (no reaction product is generated in the absence of ascorbate) [Kim 2010]; catalase (without the addition of catalase, the enzyme activity is decreased to approximately 45%) [Kim 2010]
KM in Populus deltoides: 0.024 mM for (2R/3R)-dihydrokaempferol (in 10 mM Tris/HCl buffer (pH 8.0), at 37°C) [Kim 2010]; 0.031 mM for (2R/3R)-dihydroquercetin (in 10 mM Tris/HCl buffer (pH 8.0), at 37°C) [Kim 2010]
Subunits in Populus deltoides: x * 38000, SDS-PAGE [Kim 2010]
Molecular weight in Populus deltoides: 38000 Da (x * 38000, SDS-PAGE) [Kim 2010]
Storage in Populus deltoides: 4°C, purified enzyme, 2 weeks, no loss of catalytic activity [Kim 2010]
Cloning in Populus deltoides: expressed with a glutathione-S-transferase tagging in Escherichia coli [Kim 2010]; functional expression of plant-derived O-methyltransferase, flavanone 3-hydroxylase, and flavonol synthase in Corynebacterium glutamicum for production of pterostilbene, kaempferol, and quercetin [Kallscheuer 2017]
Application in Populus deltoides: synthesis (functional expression of plant-derived O-methyltransferase, flavanone 3-hydroxylase, and flavonol synthase in Corynebacterium glutamicum for production of pterostilbene, kaempferol, and quercetin) [Kallscheuer 2017]
Names used in Populus deltoides: flavonol synthase [Kim 2010]; FLS [Kim 2010]

Protein in Dianthus caryophyllus: studied in [Stich 1992]
Substrates and products in Dianthus caryophyllus: dihydrokaempferol + 2-oxoglutarate + O2 -> kaempferol + succinate + CO2 + H2O [Stich 1992]; dihydroquercetin + 2-oxoglutarate + O2 -> quercetin + succinate + CO2 + H2O [Stich 1992]
Metals and ions in Dianthus caryophyllus: Fe2+ (required) [Stich 1992]
Activators (+) in Dianthus caryophyllus: ascorbate (required) [Stich 1992]
Inhibitors (-) in Dianthus caryophyllus: 2,2'-dipyridyl (2 mM, 90% inhibition) [Stich 1992]; diethyldicarbonate (2 mM, 16% inhibition) [Stich 1992]; diethyldithiocarbamate (2 mM, 80% inhibition) [Stich 1992]; EDTA (5 mM, 94% inhibition) [Stich 1992]; KCN (5 mM, 63% inhibition) [Stich 1992]; p-hydroxymercuribenzoate (0.1 mM, 89% inhibition) [Stich 1992]
Source tissue in Dianthus caryophyllus: flower bud [Stich 1992]
pH optimum in Dianthus caryophyllus: 7.4 [Stich 1992]
Names used in Dianthus caryophyllus: flavonoid 2-oxoglutarate-dependent dioxygenase [Stich 1992]; FLS [Stich 1992]

Protein in Crocosmia x crocosmiiflora: FLS1 (A0A4D6Q440) [Wang 2021]
Natural substrates and products in Crocosmia x crocosmiiflora: a dihydroflavonol + 2-oxoglutarate + O2 -> a flavonol + succinate + CO2 + H2O [Wang 2021]
Substrates and products in Crocosmia x crocosmiiflora: hesperetin + 2-oxoglutarate + O2 -> diosmetin + succinate + CO2 + H2O (0.43% conversion) [Wang 2021]
Metals and ions in Crocosmia x crocosmiiflora: Fe2+ (activates) [Wang 2021]
Activators (+) in Crocosmia x crocosmiiflora: ascorbate [Wang 2021]; EDTA [Wang 2021]
Inhibitors (-) in Crocosmia x crocosmiiflora: Ca2+ (65.12% residual activity at 1 mM) [Wang 2021]; Cu2+ (complete inhibition at 1 mM) [Wang 2021]; Mg2+ (69.77% residual activity at 1 mM) [Wang 2021]; Zn2+ (complete inhibition at 1 mM) [Wang 2021]
KM in Crocosmia x crocosmiiflora: 0.09247 mM for hesperetin (at pH 7.5 and 23°C) [Wang 2021]
Subunits in Crocosmia x crocosmiiflora: x * 37600, SDS-PAGE [Wang 2021]
pI in Crocosmia x crocosmiiflora: 5.6 (isoelectric focusing) [Wang 2021]
Cloning in Crocosmia x crocosmiiflora: expressed in Escherichia coli BL21(DE3) cells [Wang 2021]
Names used in Crocosmia x crocosmiiflora: FLS [Wang 2021]

Protein in Plagiochasma appendiculatum: A0A076U8J8 [Han 2014]
Substrates and products in Plagiochasma appendiculatum: dihydrokaempferol + 2-oxoglutarate + O2 -> kaempferol + succinate + CO2 + H2O (the mutated enzymes L311F, Y240P, F146I, A120M and L311F-A120M are all able to oxidize dihydrokaempferol to kaempferol, with respective catalytic activities relative to the wild type level of 355%, 104%, 86%, 162% and 175%. L311F substitution increases the flavonol synthase activity) [Han 2014]
Function in Plagiochasma appendiculatum: physiological function (involved in flavonoid pathway) [Han 2014]
Variants in Plagiochasma appendiculatum: A120M (the mutant enzyme is able to oxidize dihydrokaempferol to kaempferol with 162% of the catalytic activity relative to wild-type enzyme) [Han 2014]; F146I (the mutant enzyme is able to oxidize dihydrokaempferol to kaempferol with 86% of the catalytic activity relative to wild-type enzyme) [Han 2014]; L311F (the mutant enzyme is able to oxidize dihydrokaempferol to kaempferol with 355% of the catalytic activity relative to wild-type enzyme) [Han 2014]; Y240P (the mutant enzyme is able to oxidize dihydrokaempferol to kaempferol with 104% of the catalytic activity relative to wild-type enzyme) [Han 2014]; Y240P/A120M (the mutant enzyme is able to oxidize dihydrokaempferol to kaempferol with 175% of the catalytic activity relative to wild-type enzyme) [Han 2014]
Subunits in Plagiochasma appendiculatum: x * 61000, SDS-PAGE [Han 2014]
pH optimum in Plagiochasma appendiculatum: 7 [Han 2014]
Temperature optimum in Plagiochasma appendiculatum: 35 °C [Han 2014]
pI in Plagiochasma appendiculatum: 6.42 (calculated from sequence) [Han 2014]
Cloning in Plagiochasma appendiculatum: expression in Escherichia coli [Han 2014]

Protein in Ginkgo biloba: FLS1 (D0UZK7) (gene GbFLS) [Xu 2012]
Natural substrates and products in Ginkgo biloba: (2R/3R)-dihydrokaempferol + 2-oxoglutarate + O2 -> kaempferol + succinate + CO2 + H2O [Xu 2012]
Substrates and products in Ginkgo biloba: naringenin + 2-oxoglutarate + O2 -> kaempferol + succinate + CO2 + H2O [Xu 2012]
Metals and ions in Ginkgo biloba: Fe2+ (dependent on) [Xu 2012]
Function in Ginkgo biloba: evolution (the enzyme belongs to the 2-oxoglutarate iron-dependent oxygenase family) [Xu 2012]
Expression in Ginkgo biloba: up-regulated (GbFLS expression is induced by abiotic stresses: UV-B irradiation, abscisic acid, cold, sucrose, salicylic acid, and ethephon) [Xu 2012]
pH optimum in Ginkgo biloba: 7.5 (assay at) [Xu 2012]
Temperature optimum in Ginkgo biloba: 30 °C (assay at) [Xu 2012]
Cloning in Ginkgo biloba: gene GbFLS, DNA and amino acid sequence determination and analysis, promoter region sequence analysis and putative cis-acting regulatory elements, overview, expression of His-tagged enzyme in Escherichia coli strain BL21(DE3) [Xu 2012]
Purification in Ginkgo biloba: recombinant His-tagged enzyme from Escherichia coli strain BL21(DE3) by immunoaffinity chromatography [Xu 2012]
Names used in Ginkgo biloba: FLS [Xu 2012]

Protein in Rhododendron x pulchrum: RpFLS (A9ZMJ8) [Nakatsuka 2008]
Function in Rhododendron x pulchrum: metabolism (part of flavonoid biosynthetic pathway) [Nakatsuka 2008]
Expression in Rhododendron x pulchrum: up-regulated (increase at stage of pigmentation initiation) [Nakatsuka 2008]
Source tissue in Rhododendron x pulchrum: leaf (less amount) [Nakatsuka 2008]; petal [Nakatsuka 2008]; sepal [Nakatsuka 2008]; stamen [Nakatsuka 2008]
Cloning in Rhododendron x pulchrum: expression in Escherichia coli JM109 [Nakatsuka 2008]
Names used in Rhododendron x pulchrum: flavonol synthase [Nakatsuka 2008]; FLS [Nakatsuka 2008]

Protein in Cyclamen purpurascens: A0A286T4M4, A0A286T529 [Akita 2018]
Function in Cyclamen purpurascens: physiological function (expression of FLS1 complements an Arabidopsis thaliana FLS1 mutant) [Akita 2018]
Source tissue in Cyclamen purpurascens: anther (weak expression in immature anthers, leaves, and petioles) [Akita 2018]; leaf (weak expression in immature anthers, leaves, and petioles) [Akita 2018]; expression in all organs examined [Akita 2018]; petal (strong expression in young petal) [Akita 2018]; petiole (weak expression in immature anthers, leaves, and petioles) [Akita 2018]
Subunits in Cyclamen purpurascens: x * 38400, calculated [Akita 2018]
Names used in Cyclamen purpurascens: FLS1 [Akita 2018]; FLS2 [Akita 2018]

Protein in Artemisia annua: studied in [Liu 2017]
Substrates and products in Artemisia annua: dihydrokaempferol + 2-oxoglutarate + O2 -> kaempferol + succinate + CO2 + H2O [Liu 2017]
Metals and ions in Artemisia annua: Fe2+ (required for activity) [Liu 2017]
Source tissue in Artemisia annua: callus [Liu 2017]
pH optimum in Artemisia annua: 7.5 (assay at) [Liu 2017]
Temperature optimum in Artemisia annua: 23 °C (assay at) [Liu 2017]
Cloning in Artemisia annua: overexpression of AaFLS1 in Nicotiana tabacum [Liu 2017]
Names used in Artemisia annua: AaFLS1 [Liu 2017]

Protein in Scutellaria baicalensis: V9PJ72 [Kim 2014]
Source tissue in Scutellaria baicalensis: flower (the enzyme is constitutively expressed in the roots, stems, leaves, and flowers, with particularly high expression in the roots and flowers. The transcript levels in the roots are 376-, 70-, and 2.5-fold higher than in the leaves, stems, and flowers) [Kim 2014]; leaf (the enzyme is constitutively expressed in the roots, stems, leaves, and flowers, with particularly high expression in the roots and flowers. The transcript levels in the roots are 376-, 70-, and 2.5-fold higher than in the leaves, stems, and flowers) [Kim 2014]; root (the enzyme is constitutively expressed in the roots, stems, leaves, and flowers, with particularly high expression in the roots and flowers. The transcript levels in the roots are 376-, 70-, and 2.5-fold higher than in the leaves, stems, and flowers) [Kim 2014]; stem (the enzyme is constitutively expressed in the roots, stems, leaves, and flowers, with particularly high expression in the roots and flowers. The transcript levels in the roots are 376-, 70-, and 2.5-fold higher than in the leaves, stems, and flowers) [Kim 2014]
Subunits in Scutellaria baicalensis: x * 38300, calculated from sequence [Kim 2014]
pI in Scutellaria baicalensis: 5.51 (calculated from sequence) [Kim 2014]
Names used in Scutellaria baicalensis: SbFLS [Kim 2014]

Protein in Fragaria x ananassa: FLS (Q07DT9) [Flores 2014]
Substrates and products in Fragaria x ananassa: dihydrokaempferol + 2-oxoglutarate + O2 -> kaempferol + succinate + CO2 + H2O [Flores 2014]
Source tissue in Fragaria x ananassa: fruit [Flores 2014]
pH optimum in Fragaria x ananassa: 7.3 (assay at) [Flores 2014]
Temperature optimum in Fragaria x ananassa: 30 °C (assay at) [Flores 2014]
Application in Fragaria x ananassa: analysis (an HPLC method for the determination of phenylalanine ammonia-lyase, flavanone 3-hydroxylase and flavonol synthase enzyme activity is proposed. This method is based on the determination of the compounds produced and consumed on the enzymatic reaction in just one chromatographic analysis. Optimisation of the method consideres kinetic studies to establish the incubation time to perform the assay. The method is an approach to measure the activities of the three enzymes simultaneously increasing the rapidity, selectivity and sensitivity over other methods) [Flores 2014]
Names used in Fragaria x ananassa: FLS [Flores 2014]

Protein in Ribes nigrum / Ribes rubrum / Rubus idaeus / Rubus plicatus: studied in [Flores 2014]
Substrates and products in Ribes nigrum / Ribes rubrum / Rubus idaeus / Rubus plicatus: dihydrokaempferol + 2-oxoglutarate + O2 -> kaempferol + succinate + CO2 + H2O [Flores 2014]
Source tissue in Ribes nigrum / Ribes rubrum / Rubus idaeus / Rubus plicatus: fruit [Flores 2014]
pH optimum in Ribes nigrum / Ribes rubrum / Rubus idaeus / Rubus plicatus: 7.3 (assay at) [Flores 2014]
Temperature optimum in Ribes nigrum / Ribes rubrum / Rubus idaeus / Rubus plicatus: 30 °C (assay at) [Flores 2014]
Application in Ribes nigrum / Ribes rubrum / Rubus idaeus / Rubus plicatus: analysis (an HPLC method for the determination of phenylalanine ammonia-lyase, flavanone 3-hydroxylase and flavonol synthase enzyme activity is proposed. This method is based on the determination of the compounds produced and consumed on the enzymatic reaction in just one chromatographic analysis. Optimisation of the method consideres kinetic studies to establish the incubation time to perform the assay. The method is an approach to measure the activities of the three enzymes simultaneously increasing the rapidity, selectivity and sensitivity over other methods) [Flores 2014]
Names used in Ribes nigrum / Ribes rubrum / Rubus idaeus / Rubus plicatus: FLS [Flores 2014]

Protein in Malus hybrid cultivar: FLS (V5KXZ3) (cultivars Royalty (ever-red leaf cultivar) and Flame (ever-green leaf cultivar)) [Tian 2015]
Function in Malus hybrid cultivar: physiological function (the concentrations of anthocyanins and flavonols correlates with leaf color and it is proposed that the expression of dihydroflavonol 4-reductase and flavonol synthase influences their accumulation. Overexpression of dihydroflavonol 4-reductase, or silencing of flavonol synthase, increases anthocyanin production, resulting in red-leaf and red fruit peel phenotypes. Conversely, elevated flavonol production and green phenotypes in crabapple leaves and apple peel are observed when dihydroflavonol 4-reductase is overexpressed or dihydroflavonol 4-reductase is silenced. These results suggest that the relative activities of dihydroflavonol 4-reductase and flavonol synthase are important determinants of the red color of crabapple leaves, via the regulation of the metabolic fate of substrates that these enzymes have in common) [Tian 2015]
Expression in Malus hybrid cultivar: down-regulated (anthocyanin levels shows a positive correlation with the expression of dihydroflavonol 4-reductase) [Tian 2015]; up-regulated (anthocyanin levels shows a negatively correlation with the expression of flavonol synthase. Up-regulation of flavonol synthase expression expression results in fading leaf color) [Tian 2015]
Source tissue in Malus hybrid cultivar: fruit [Tian 2015]; leaf [Tian 2015]
Names used in Malus hybrid cultivar: McFLS [Tian 2015]

Protein in Vaccinium corymbosum: A0A0G3FKU4 [Zhang 2016]
Function in Vaccinium corymbosum: metabolism flavonol synthase is key enzyme in the flavonol biosynthetic pathway [Zhang 2016]; physiological function flavonol synthase is involved in the plant defense response [Zhang 2016]
Expression in Vaccinium corymbosum: expression is suppressed by gibberellic acid (down-regulated) [Zhang 2016]; expression is induced by salicylic acid (up-regulated) [Zhang 2016]
Names used in Vaccinium corymbosum: VcFLS [Zhang 2016]

Protein in Glycine max: gmfls1 (Q0EDG6) (expression is induced by UV-B irradiation and subsequently stimulates accumulation of kaempferol glycones) [Kim 2008]; gmfls1 (Q0EDG6) [Takahashi 2007]
Natural substrates and products in Glycine max: flavonol synthase and flavanone 3beta-hydroxylase are key enzymes in the biosynthesis of the UV-B protectant, kaempferol [Kim 2008]
Source tissue in Glycine max: leaf [Kim 2008]
Variants in Glycine max: a single base deletion in the flavonol synthase gene is responsible for the magenta flower mutant Harosoy due to a truncated polypeptide that lacks the dioxygenase domains A and B [Takahashi 2007]

Protein in Petunia x hybrida: FL (Q07512) [Luo 2015, Kallscheuer 2017]
Function in Petunia x hybrida: metabolism (the enzyme is involved in flavonoid pathway. Flavonol synthase and dihydroflavonol-4-reductase compete for common substrates in order to direct the biosynthesis of flavonols and anthocyanins, respectively, thereby determining white vs. red coloration of flowers) [Luo 2015]; physiological function (the enzyme is involved in flavonoid pathway. Flavonol synthase and dihydroflavonol-4-reductase compete for common substrates in order to direct the biosynthesis of flavonols and anthocyanins, respectively, thereby determining white vs. red coloration of flowers) [Luo 2015]
Cloning in Petunia x hybrida: overexpression of the heterologous flavonol synthase genes in tobacco substantially inhibits expression of the Nicotiana tabacum gene in the flowers and upregulates expression of the endogenous dihydroflavonol-4-reductase gene. Heterologous expression of the flavonol synthase genes within tobacco host plants demonstrates conservation of function, with the transgenes promoting flavonol biosynthesis and inhibiting anthocyanin accumulation, so resulting in white flowers [Luo 2015]
Names used in Petunia x hybrida: PhFLS [Luo 2015]

Protein in Prunus persica: A0A0C5DFB1 [Luo 2015]
Function in Prunus persica: metabolism (the enzyme is involved in flavonoid pathway. Flavonol synthase and dihydroflavonol-4-reductase compete for common substrates in order to direct the biosynthesis of flavonols and anthocyanins, respectively, thereby determining white vs. red coloration of flowers) [Luo 2015]; physiological function (the enzyme is involved in flavonoid pathway. Flavonol synthase and dihydroflavonol-4-reductase compete for common substrates in order to direct the biosynthesis of flavonols and anthocyanins, respectively, thereby determining white vs. red coloration of flowers) [Luo 2015]
Cloning in Prunus persica: overexpression of the heterologous flavonol synthase genes in tobacco substantially inhibits expression of the Nicotiana tabacum gene in the flowers and upregulates expression of the endogenous dihydroflavonol-4-reductase gene. Heterologous expression of the flavonol synthase genes within tobacco host plants demonstrates conservation of function, with the transgenes promoting flavonol biosynthesis and inhibiting anthocyanin accumulation, so resulting in white flowers [Luo 2015]
Names used in Prunus persica: PpFLS [Luo 2015]

References:
[Stich 1992] Stich, K.; Eidenberger, T.; Wurst, F.; Forkmann, G. Flavonol synthase activity and the regulation of flavonol and anthocyanin biosynthesis during flower development in Dianthus caryophyllus L. (carnation) (1992), Z. Naturforsch. C, 47, 553-560.
[Kim 2008] Kim, B.G.; Kim, J.H.; Kim, J.; Lee, C.; Ahn, J.H. Accumulation of flavonols in response to ultraviolet-B irradiation in soybean is related to induction of flavanone 3-beta-hydroxylase and flavonol synthase (2008), Mol. Cells, 25, 247-252.
[Takahashi 2007] Takahashi, R.; Githiri, S.M.; Hatayama, K.; Dubouzet, E.G.; Shimada, N.; Aoki, T.; Ayabe, S.; Iwashina, T.; Toda, K.; Matsumura, H. A single-base deletion in soybean flavonol synthase gene is associated with magenta flower color (2007), Plant Mol. Biol., 63, 125-135.
[Nakatsuka 2008] Nakatsuka, A.; Mizuta, D.; Kii, Y.; Miyajima, I.; Kobayashi, N. Isolation and expression analysis of flavonoid biosynthesis genes in evergreen azalea (2008), Sci. Hortic., 118, 314-320.
[Ferreyra 2010] Ferreyra, M.L.; Rius, S.; Emiliani, J.; Pourcel, L.; Feller, A.; Morohashi, K.; Casati, P.; Grotewold, E. Cloning and characterization of a UV-B-inducible maize flavonol synthase (2010), Plant J., 62, 77-91.
[Kim 2010] Kim, B.; Joe, E.; Ahn, J. Molecular characterization of flavonol synthase from poplar and its application to the synthesis of 3-O-methylkaempferol (2010), Biotechnol. Lett., 32, 579-584.
[Xu 2012] Xu, F.; Li, L.; Zhang, W.; Cheng, H.; Sun, N.; Cheng, S.; Wang, Y. Isolation, characterization, and function analysis of a flavonol synthase gene from Ginkgo biloba (2012), Mol. Biol. Rep., 39, 2285-2296.
[Mahajan 2012] Mahajan, M.; Joshi, R.; Gulati, A.; Yadav, S. Increase in flavan-3-ols by silencing flavonol synthase mRNA affects the transcript expression and activity levels of antioxidant enzymes in tobacco (2012), Plant Biol., 14, 725-733.
[Mahajan 2011] Mahajan, M.; Ahuja, P.S.; Yadav, S.K. Post-transcriptional silencing of flavonol synthase mRNA in tobacco leads to fruits with arrested seed set (2011), PLoS ONE, 6, e28315.
[Han 2014] Han, X.J.; Wu, Y.F.; Gao, S.; Yu, H.N.; Xu, R.X.; Lou, H.X.; Cheng, A.X. Functional characterization of a Plagiochasma appendiculatum flavone synthase I showing flavanone 2-hydroxylase activity (2014), FEBS Lett., 588, 2307-2314 .
[Flores 2014] Flores, G.; de la Pena Moreno, F.; Blanch, G.P.; del Castillo, M.L. Phenylalanine ammonia-lyase, flavanone 3beta-hydroxylase and flavonol synthase enzyme activity by a new in vitro assay method in berry fruits (2014), Food Chem., 153, 130-133 .
[Luo 2015] Luo, P.; Ning, G.; Wang, Z.; Shen, Y.; Jin, H.; Li, P.; Huang, S.; Zhao, J.; Bao, M. Disequilibrium of flavonol synthase and dihydroflavonol-4-reductase expression associated tightly to white vs. red color flower formation in plants (2015), Front. Plant Sci., 6, 1257 .
[Kallscheuer 2017] Kallscheuer, N.; Vogt, M.; Bott, M.; Marienhagen, J. Functional expression of plant-derived O-methyltransferase, flavanone 3-hydroxylase, and flavonol synthase in Corynebacterium glutamicum for production of pterostilbene, kaempferol, and quercetin (2017), J. Biotechnol., 258, 190-196 .
[Liu 2017] Liu, S.; Liu, L.; Tang, Y.; Xiong, S.; Long, J.; Liu, Z.; Tian, N. Comparative transcriptomic analysis of key genes involved in flavonoid biosynthetic pathway and identification of a flavonol synthase from Artemisia annua L (2017), Plant Biol., 19, 618-629 .
[Tian 2015] Tian, J.; Han, Z.Y.; Zhang, J.; Hu, Y.; Song, T.; Yao, Y. The balance of expression of dihydroflavonol 4-reductase and flavonol synthase regulates flavonoid biosynthesis and red foliage coloration in crabapples (2015), Sci. Rep., 5, 12228 .
[Kim 2014] Kim, Y.B.; Kim, K.; Kim, Y.; Tuan, P.A.; Kim, H.H.; Cho, J.W.; Park, S.U. Cloning and characterization of a flavonol synthase gene from Scutellaria baicalensis (2014), Sci. World J., 2014, 980740 .
[Zhang 2016] Zhang, C.; Liu, H.; Jia, C.; Liu, Y.; Wang, F.; Wang, J. Cloning, characterization and functional analysis of a flavonol synthase from Vaccinium corymbosum (2016), Trees, 30, 1595-1605 .
[Akita 2018] Akita, Y.; Kitamura, S.; Mikami, R.; Ishizaka, H. Identification of functional flavonol synthase genes from fragrant wild cyclamen (Cyclamen purpurascens) (2018), J. Plant Biochem. Biotechnol., 27, 147-155 .
[Sun 2019] Sun, Y.J.; He, J.M.; Kong, J.Q. Characterization of two flavonol synthases with iron-independent flavanone 3-hydroxylase activity from Ornithogalum caudatum Jacq (2019), BMC Plant Biol., 19, 195 .
[Wang 2021] Wang, Z.; Huang, X.; Liu, J.; Xiao, F.; Tian, M.; Ding, S.; Shan, Y. Screening and heterologous expression of flavone synthase and flavonol synthase to catalyze hesperetin to diosmetin (2021), Biotechnol. Lett., 43, 2161-2183.